LINC00593 (Homo sapiens): relations recorded in Comparative Toxicogenomics Database

LINC00593 is affected by benzo[a]pyrene [PMID 27901495].